RAD18-SHPRH (RAD18-SHPRH UBIQITYLATION COMPLEX)
Signalling relations curated in SPIKE. Organism: Homo sapiens.
UBIQUITINATION OF PCNA Ulrich HD, Jentsch S. Two RING finger proteins mediate cooperation between ubiquitin-conjugating enzymes in DNA repair. EMBO J 2000; 19:3388-3397.

- Complex with members: RAD18, SHPRH